Regulon: Glycine regulon
Species: Vibrio angustum S14
Database: RegPrecise 3
Biological process: Glycine metabolism
Effector: Glycine
Regulator family: RF00504
Regulog: Glycine - Vibrionales
Regulator type: RNA regulatory element
Size: 1 genes in 1 operons
Method: comparative genomics reconstruction; positions are relative to the first gene's start codon

Regulated operons:
Operon glyP
  Element: GATGAAGACAGCAGG... at -328 (score 32.2); TGGAGGAGCCTCTGG... at -171 (score 72.2)
  glyP (VAS14_01791): Sodium/glycine symporter GlyP
